Pathway figure: The working model of present study
Paper: Linc-RoR promotes MAPK/ERK signaling and confers estrogen-independent growth of breast cancer. Wan-xin Peng, et al. Mol Cancer. 2017;16:161. PMC5645922, Fig. 7
Text mining of the figure suggests these Homo sapiens genes: DUSP7, MAPK1, MAPK3

Caption: The working model of present study. Linc-RoR promotes estrogen-independent growth (EIG) of ER+ breast cells through conferring the activation of MAPK/ERK pathway. See text for explanation
